Reaction: (9Z)-octadecenoic acid,[reduced NADPH---hemoprotein reductase]:oxygen oxidoreductase (omega-hydroxylating)
KEGG reaction R09452

[Equation]
(9Z)-Octadecenoic acid + [Reduced NADPH---hemoprotein reductase] + Oxygen <=> 18-Hydroxyoleate + [Oxidized NADPH---hemoprotein reductase] + H2O

[Compounds]
- H2O (C00001, H2O)
- Oxygen (C00007, O2)
- (9Z)-Octadecenoic acid (C00712, C18H34O2)
- [Reduced NADPH---hemoprotein reductase] (C03024)
- [Oxidized NADPH---hemoprotein reductase] (C03161)
- 18-Hydroxyoleate (C19616, C18H34O3)

[Substrate-product pairs]
- (9Z)-Octadecenoic acid / 18-Hydroxyoleate (RC00797)

[Pathways]
- Cutin, suberine and wax biosynthesis (map00073)

[Enzymes]
- long-chain fatty acid omega-monooxygenase (EC 1.14.14.80)
- (EC 1.14.-.-)

[Orthologs]
- long-chain fatty acid omega-monooxygenase (CYP86A1, K15401): Arabidopsis CYP86A1
- long-chain fatty acid omega-monooxygenase (CYP704B1, K20495): Arabidopsis CYP704B1

[Comment]
- fatty acid omega-hydroxylase

[Cross-references]
- RHEA: 41731
